Cocaine-Related Disorders
Organism: Homo sapiens
Source: DisGeNet, disease

Members (94):
- AGO2, APOL2, ARC, ATP9B, BCHE, BDNF, CALM1, CALM2, CAMK2A, CAMK2B, CAMK4, CARTPT, CCKBR, CCSER1, CES1, CES2, CHRM5, CNR1, COL21A1, COMT, CREB1, CRH, CRHBP, CRHR1, CRHR2, DNAH8, DRD1, DRD2, DRD3, EGR1, EHMT2, ESR2, FDFT1, FGF2, FOS, FOSB, GABBR1, GABRA2, GABRG2, GAD1, GAD2, GCC1, GDNF, GHRL, GPHN, GPSM1, GRIA1, GRIA2, GRIN1, GRM5
- HCRT, HCRTR1, HDAC4, HDAC5, HOMER1, HOMER2, HTR1A, HTR1B, HTR2A, ICE2, ILK, JUND, KLHL5, LRRC7, MANEA, MAPK1, MAPK3, MECP2, NGF, NPS, NPY, NPY2R, NR3C1, NTRK2, OPRK1, OPRM1, PDYN, POMC, PRL, PRMT6, RPS6KA5, SCARB1, SIGMAR1, SLC1A2, SLC6A3, SLC6A4, SMAD3, SMARCA4, SNCA, SRCIN1, SYT13, TACR3, TENM3, TYK2